Organism: Homo sapiens

## Subunits
Paired box protein Pax-6 (PAX6, UniProt P26367). Transcription factor with important functions in the development of the eye, nose, central nervous system and pancreas. Required for the differentiation of pancreatic islet alpha cells (By similarity). Competes with PAX4 in binding to a common element in the glucagon, insulin and somatostatin promoters. Regulates specification of the ventral neuron subtypes by establishing the correct progenitor domains (By similarity). Isoform 5a appears to function as a molecular switch that specifies target genes.
Transcription factor SOX-2 (SOX2, UniProt P48431). Transcription factor that forms a trimeric complex with OCT4 on DNA and controls the expression of a number of genes involved in embryonic development such as YES1, FGF4, UTF1 and ZFP206 (By similarity). Critical for early embryogenesis and for embryonic stem cell pluripotency. May function as a switch in neuronal development. Downstream SRRT target that mediates the promotion of neural stem cell self-renewal (By similarity). Keeps neural cells undifferentiated by counteracting the activity of proneural proteins and suppresses neuronal differentiation (By similarity).

Enzyme or complex: PAX6-SOX2 DNA-protein complex